Compound: 2-(m-Chlorophenyl)-2-(p-chlorophenyl)-1,1-dichloroethane
KEGG compound C14714
Also called: m,p'-DDD

[Properties]
  Formula: C14H10Cl4
  Exact mass: 317.9537
  Mol weight: 320.0412

[Cross-references]
  CAS: 4329-12-8
  PubChem: 17395713
  ChEBI: 34255
  NIKKAJI: J124.105B
